Polypeptide chain elongation in Phytophthora infestans (strain T30-4) (Potato late blight agent)

Class: Protein biosynthesis

Member: Elongation factor 3, gene TEF3, UniProt D0MYB4, EC 3.6.4.-
  ATP + H2O = ADP + phosphate + H(+) [RHEA:13065] PMID:29300771
  Location: Cytoplasm
  Function: Ribosome-dependent ATPase that functions in cytoplasmic translation elongation (PubMed:29300771). Required for the ATP-dependent release of deacylated tRNA from the ribosomal E-site during protein biosynthesis (By similarity). Stimulates the eEF1A-dependent binding of aminoacyl-tRNA to the ribosomal A-site, which has reduced affinity for tRNA as long as the E-site is occupied (By similarity). Assists translation termination by stimulating the release of nascent protein from the ribosome by release factors (By similarity).
  Evidence for the pathway: curator inference
